TIPE1 and Wnt/beta‐catenin signalling pathway in gastric cancer
TIPE1 suppresses invasion and migration through down‐regulating Wnt/β‐catenin pathway in gastric cancer. Wenwen Liu, et al. J Cell Mol Med. 2018 Feb;22(2):1103-1117. PMC5783849, F9

Schematic depicting TIPE1 inhibits EMT, at least in part, via negatively regulating Wnt/β‐catenin signalling pathway in gastric cancer. TIPE1, tumour necrosis factor‐alpha‐induced protein‐8 like 1; EMT, epithelial–mesenchymal transition; TCF/LEF, T cell‐specific factors/lymphoid enhancer‐binding factor.

Automatic matches of the figure's words to Homo sapiens gene names (unchecked): APC, CTNNB1, LRP6, LRP5
Automatic matches of the figure's words to Mus musculus gene names (unchecked): Wnt1, Apc, Ctnnb1, Lrp6, Lrp5
